MNXR132998: indolepyruvate decarboxylase

Reaction: CO2 + 4-Bromobenzaldehyde = 4-Bromobenzoylformate
Mass and charge balanced.
EC numbers: 4.1.1.74 (indolepyruvate decarboxylase)

The same reaction in each source database:
- SABIO-RK 6854: 4-Bromobenzoylformate = CO2 + 4-Bromobenzaldehyde
